MNXR122461: RXN-8743.c

Reaction: Dimethylthiophosphate (MNXM17306) + 2 H(+) (MNXM1) + 4-nitrophenol (MNXM526) = parathion-methyl (MNXM20296) + H2O (WATER)
Mass and charge balanced.
Compounds:
- Dimethylthiophosphate (MNXM17306; chebi:166477), C2H6O3PS, charge -1, SMILES COP([O-])(=S)OC
- H(+) (MNXM1; mnx:PROTON), H, charge 1, SMILES [H+]
- 4-nitrophenol (MNXM526; chebi:57917), C6H4NO3, charge -1, SMILES O=[N+]([O-])C1=CC=C([O-])C=C1
- parathion-methyl (MNXM20296; chebi:38746), C8H10NO5PS, charge 0, SMILES COP(=S)(OC)OC1=CC=C([N+](=O)[O-])C=C1
- H2O (WATER; mnx:WATER), H2O, charge 0, SMILES [H]O[H]
EC numbers: 3.1.8.1 (aryldialkylphosphatase)

The same reaction in each source database:
- MetaCyc RXN-8743: methyl parathion + H2O => 4-nitrophenol + dimethylthiophosphate + 2 H+
- ModelSEED rxn25120 (RXN-8743.c): H2O + Methylparathion = H+ + PNP + O,O-dimethyl phosphorothionate
